Organism: Homo sapiens
Source: UniProt tissue, tissue

Members (3):
DNAAF8, DNAI1, DNAI2

Category: Respiratory ciliated cells